SufR - Chloroflexia
Chloroflexia, RegPrecise 3

Biological process: Iron-sulfur cluster biogenesis
Effector: Iron-sulfur cluster redox state
Regulator family: [Other]
Regulator type: Transcription factor
Regulation mode: repressor
Genomes: Herpetosiphon aurantiacus ATCC 23779 (8 genes); Chloroflexus aggregans DSM 9485 (6 genes); Roseiflexus sp. RS-1 (6 genes); Roseiflexus castenholzii DSM 13941 (6 genes); Chloroflexus sp. Y-400-fl (6 genes)
Most common sites: ATTTTATTGACAGAAAATG, TTTTTATTGACAATAGCTC, TTTTTATTGACAATAGCCG, TTTTTATTGACAATAGATA, TTTTTATTGACAATAGACT

Regulated gene orthologs, most conserved first:
- sufR (Iron-sulfur cluster regulator SufR): 5 of 5 genomes (Haur_0414, Cagg_0961, RoseRS_0707, Rcas_0303, Chy400_3749)
- sufC (Iron-sulfur cluster assembly ATPase protein SufC): 5 of 5 genomes (Haur_0413, Cagg_0960, RoseRS_0708, Rcas_0304, Chy400_3750)
- sufD (Iron-sulfur cluster assembly protein SufD): 5 of 5 genomes (Haur_0412, Cagg_0959, RoseRS_0709, Rcas_0305, Chy400_3751)
- sufS (Cysteine desulfurase (EC 2.8.1.7), SufS subfamily): 5 of 5 genomes (Haur_0409, Cagg_0958, RoseRS_0710, Rcas_0306, Chy400_3752)
- sufE2 (Putative iron-sulfur cluster assembly scaffold protein for SUF system, SufE2): 5 of 5 genomes (Haur_0408, Cagg_0957, RoseRS_0711, Rcas_0307, Chy400_3753)
- sufB (Iron-sulfur cluster assembly protein SufB): 5 of 5 genomes (Haur_0407, Cagg_0956, RoseRS_0712, Rcas_0308, Chy400_3754)
